MNXR194190: pseudoephedrine dehydrogenase

Reaction: NADH (MNXM10) + H(+) (MNXM1) + 1-phenyl-1,2-propanedione (MNXM4241) = (S)-phenylacetylcarbinol (MNXM1114823) + NAD(+) (MNXM8)
Mass and charge balanced.
EC numbers: 1.1.1.422 (pseudoephedrine dehydrogenase)

The same reaction in each source database:
- MetaCyc RXN-21132: (S)-phenylacetylcarbinol + NAD+ <= 1-phenyl-1,2-propanedione + NADH + H+
- Rhea 64060: (S)-phenylacetylcarbinol + NAD(+) = 1-phenyl-1,2-propanedione + NADH + H(+)
